Ocrl, Oculocerebrorenal syndrome of Lowe ortholog (H. sapiens) (Drosophila melanogaster)
============================================================

Lipid-related gene in the LIPID MAPS Proteome Database (LMP008901). Gene ID 31157. UniProt O46094.

Synonyms: CG3573; Dmel\CG3573; dOCRL; EG:86E4.5
Map Location: 2B16-2B16
GO function: inositol-1,3,4,5-tetrakisphosphate 5-phosphatase activity (IEA); inositol-1,4,5-trisphosphate 5-phosphatase activity (IEA); inositol-polyphosphate 5-phosphatase activity (IEA); phosphatidylinositol bisphosphate phosphatase activity (IMP)
GO process: actomyosin contractile ring localization (IMP); endocytosis (IMP); phosphatidylinositol dephosphorylation (IMP); regulation of cytokinesis, actomyosin contractile ring assembly (IMP); signal transduction (IEA)
GO component: cytoplasm (IDA); early endosome (IDA); late endosome (IDA); recycling endosome (IDA)
Domains: Endonuclease/exonuclease/phosphatase; Inositol polyphosphate-related phosphatase; Rho GTPase activation protein; Rho GTPase-activating protein domain